MNXR194169: reaction in the MetaNetX namespace

Reaction: sphinga-4E,14Z-dienine-1-phosphate + H2O = sphinga-4E,14Z-dienine + phosphate
Mass and charge balanced.

The same reaction in each source database:
- Rhea 63948: sphinga-4E,14Z-dienine-1-phosphate + H2O = sphinga-4E,14Z-dienine + phosphate
